MTPAP: innate immunity interactions
Curated in InnateDB. Organism: Homo sapiens.

- Complex of 12 interactors (physical association). anti tag coimmunoprecipitation, epithelial cell, embryonic kidney cell line, PMID 21903422
- Complex of 22 interactors (physical association). anti tag coimmunoprecipitation, epithelial cell, embryonic kidney cell line, PMID 21903422
- Complex of 9 interactors (physical association). anti tag coimmunoprecipitation, epithelial cell, embryonic kidney cell line, PMID 21903422